Wnt10b (MGI:MGI:108061)
GO-CAM causal activity model. Organism: Mus musculus.

Annotated activities:
- Wnt10b acts causally upstream of or within positive regulation of transcription by RNA polymerase II (input Wnt10b) [PMID 15673614]
- Wnt10b acts causally upstream of or within cellular response to parathyroid hormone stimulus [PMID 19723499]
- Wnt10b acts causally upstream of or within positive regulation of epithelial cell differentiation (occurs in hair follicle) [PMID 18155657]
- Wnt10b acts causally upstream of or within positive regulation of cell population proliferation [PMID 9160667]
- Wnt10b acts causally upstream of or within positive regulation of RNA polymerase II transcription preinitiation complex assembly [PMID 19056892]
- Wnt10b acts causally upstream of or within regulation of transcription by RNA polymerase II [PMID 18155657]
- Wnt10b acts causally upstream of or within positive regulation of transcription by RNA polymerase II (input Lef1) [PMID 9769173]
- Wnt10b acts causally upstream of or within positive regulation of osteoblast differentiation [PMID 15728361, PMID 19723499]
- Wnt10b acts causally upstream of or within positive regulation of bone mineralization [PMID 15728361]
- Wnt10b acts causally upstream of or within cell-cell signaling [PMID 9889131]
- Wnt10b acts causally upstream of or within skeletal muscle fiber development (occurs in tibialis anterior; results in development of myoblast) [PMID 15673614]
- Wnt10b acts causally upstream of or within positive regulation of ossification [PMID 19723499]
- Wnt10b acts causally upstream of or within regulation of cell cycle [PMID 19056892]
- Wnt10b acts causally upstream of or within bone trabecula formation [PMID 15728361]
- Wnt10b acts causally upstream of or within signal transduction [PMID 9889131]
- Wnt10b acts causally upstream of or within skeletal muscle tissue regeneration [PMID 15673614]
- Wnt10b acts causally upstream of or within negative regulation of epithelial cell proliferation [PMID 18155657]
- Wnt10b acts causally upstream of or within positive regulation of G2/M transition of mitotic cell cycle [PMID 19056892]
- Wnt10b acts causally upstream of or within positive regulation of transcription by RNA polymerase II (input Myog) [PMID 15673614]
- Wnt10b acts causally upstream of or within negative regulation of transcription by RNA polymerase II (input Cebpa) [PMID 15728361]
- Wnt10b acts causally upstream of or within obsolete positive regulation of DNA-binding transcription factor activity (input Lef1) [PMID 19056892]
- Wnt10b acts causally upstream of or within positive regulation of transcription by RNA polymerase II (input Runx2) [PMID 15728361]
- Wnt10b acts causally upstream of or within obsolete cellular response to organic substance (occurs in adipocyte) [PMID 12055200]
- Wnt10b acts causally upstream of or within negative regulation of fat cell differentiation [PMID 10937998, PMID 12055200]
- Wnt10b acts causally upstream of or within negative regulation of transcription by RNA polymerase II [PMID 15673614]
- Wnt10b acts causally upstream of or within obsolete cellular response to organic cyclic compound [PMID 19723499]
- Wnt10b acts causally upstream of or within positive regulation of transcription by RNA polymerase II [PMID 17284610]
- Wnt10b acts causally upstream of or within lipid metabolic process [PMID 15673614]
- Wnt10b acts causally upstream of or within negative regulation of transcription by RNA polymerase II (input Fabp4) [PMID 15728361]
- Wnt10b acts causally upstream of or within positive regulation of transcription by RNA polymerase II (input Col1a1) [PMID 15728361]
- Wnt10b acts causally upstream of or within animal organ morphogenesis [PMID 9889131]
- Wnt10b acts causally upstream of or within regulation of fat cell differentiation [PMID 15673614]
- Wnt10b acts causally upstream of or within smoothened signaling pathway (occurs in fungiform papillae) [PMID 17284610]
- Wnt10b acts causally upstream of or within positive regulation of timing of anagen [PMID 18155657]
- Wnt10b acts causally upstream of or within Wnt signaling pathway [PMID 11092808]
- Wnt10b acts causally upstream of or within positive regulation of transcription by RNA polymerase II (input Dlx5) [PMID 15728361]
- Wnt10b acts causally upstream of or within regulation of skeletal muscle tissue development [PMID 15673614]
- Wnt10b acts causally upstream of or within G2/M transition of mitotic cell cycle (occurs in fibroblast) [PMID 19056892]
- Wnt10b acts causally upstream of or within regulation of protein metabolic process [PMID 15728361, PMID 19056892]
- Wnt10b acts causally upstream of or within positive regulation of transcription by RNA polymerase II (input Sp7) [PMID 15728361]
- Wnt10b acts causally upstream of or within cellular response to cAMP (occurs in adipocyte) [PMID 12055200]
- Wnt10b acts causally upstream of or within canonical Wnt signaling pathway [PMID 10937998]
- Wnt10b acts causally upstream of or within negative regulation of transcription by RNA polymerase II (input Pparg) [PMID 15728361]
- Wnt10b acts causally upstream of or within regulation of proteasomal ubiquitin-dependent protein catabolic process [PMID 19056892]
- Wnt10b acts causally upstream of or within positive regulation of transcription by RNA polymerase II (input Cul4a) [PMID 19056892]
- Wnt10b acts causally upstream of or within myoblast differentiation involved in skeletal muscle regeneration (occurs in tibialis anterior; results in acquisition of features of myoblast) [PMID 15673614]
- Wnt10b acts causally upstream of or within fungiform papilla development (results in development of fungiform papillae) [PMID 17284610]
- Wnt10b acts causally upstream of or within sensory perception of taste [PMID 17284610]
- Wnt10b acts causally upstream of or within hematopoietic stem cell proliferation (occurs in liver; acts on population of Kit and Sca1-positive hematopoietic stem cell) [PMID 9160667]
- Wnt10b acts causally upstream of or within positive regulation of canonical Wnt signaling pathway [PMID 19723499]
- Wnt10b has signaling receptor binding [PMID 9889131]